MNXR198606: S-adenosylmethione:2-demthylmenaquinone methyltransferase (menaquinone 8)

Reaction: S-adenosyl-L-homocysteine (MNXM1102167) + Menaquinol 8 (MNXM1368769) = S-adenosyl-L-methionine (MNXM1363767) + 2-demethylmenaquinone-8 (MNXM2178)
Not balanced or not checked.
Compounds:
- S-adenosyl-L-homocysteine (MNXM1102167; chebi:57856), C14H20N6O5S, charge 0, SMILES NC1=NC=NC2=C1N=CN2[C@@H]1O[C@H](CSCC[C@H]([NH3+])C(=O)[O-])[C@@H](O)[C@H]1O
- Menaquinol 8 (MNXM1368769; biggM:mql8), C51H74O2, charge 0, SMILES CC(C)=CCCC(C)=CCCC(C)=CCCC(C)=CCCC(C)=CCCC(C)=CCCC(C)=CCCC(C)=CCC1=C(O)C2=C(C=CC=C2)C(O)=C1C
- S-adenosyl-L-methionine (MNXM1363767; chebi:59789), C15H23N6O5S, charge 1, SMILES C[S+](CC[C@H]([NH3+])C(=O)[O-])C[C@H]1O[C@@H](N2C=NC3=C2N=CN=C3N)[C@H](O)[C@@H]1O
- 2-demethylmenaquinone-8 (MNXM2178; chebi:48455), C50H70O2, charge 0, SMILES CC(C)=CCC/C(C)=C/CC/C(C)=C/CC/C(C)=C/CC/C(C)=C/CC/C(C)=C/CC/C(C)=C/CC/C(C)=C/CC1=CC(=O)C2=CC=CC=C2C1=O

The same reaction in each source database:
- BiGG AMMQT8 (S-adenosylmethione:2-demthylmenaquinone methyltransferase (menaquinone 8)): S-Adenosyl-L-homocysteine + Menaquinol 8 = 2-Demethylmenaquinone 8 + S-Adenosyl-L-methionine + H+
